A compound

Properties:
Formula: C16H17N3O7
Exact mass: 363.1067
Mol weight: 363.32

Reactions:
this compound + (2S)-Lactyl-2-diphospho-5'-guanosine <=> Coenzyme F420-0 + GMP (R09398, EC 2.7.8.28)
5-Amino-5-(4-hydroxybenzyl)-6-(D-ribitylimino)-5,6-dihydrouracil + S-Adenosyl-L-methionine <=> this compound + Ammonia + L-Methionine + 5'-Deoxyadenosine (R12162, EC 4.3.1.32)
Enolpyruvoyl-2-diphospho-5'-guanosine + this compound <=> GMP + Dehydro coenzyme F420-0 (R12648, EC 2.7.8.28)
3-(D-Glyceryl)-diphospho-5'-guanosine + this compound <=> GMP + 3PG-factor 420-0 (R12649, EC 2.7.8.28)

Pathways:
Methane metabolism (map00680)
Metabolic pathways (map01100)
Microbial metabolism in diverse environments (map01120)
Biosynthesis of cofactors (map01240)

Modules:
F420 biosynthesis, archaea (M00378)

This compound is 7,8-Didemethyl-8-hydroxy-5-deazariboflavin.
KEGG compound C19154

Cross-references:
CAS: 37333-48-5
PubChem: 124489826
KNApSAcK: C00017667
PDB-CCD: FO1[PDBj]
